MRPS25: innate immunity interactions
Curated in InnateDB. Organism: Homo sapiens.

- ZNF707 interacts with MRPS25 (physical association). anti tag coimmunoprecipitation, epithelial cell, embryonic kidney cell line, PMID 26186194